Relations of Homo sapiens DECR2 in Comparative Toxicogenomics Database, through Pathway Commons

DECR2 is affected by 2-methylcholine [PMID 21179406]; Aflatoxin B2 alpha [PMID 30157460]; Arsenic [PMID 25304211]; Bisphenol B [PMID 34186270]; avobenzone [PMID 31016361]; benzo[a]pyrene [PMID 19770486, 27901495, 32234424]; bisphenol A [PMID 34186270]; cisplatin [PMID 27392435]; cyclosporin A [PMID 19770486, 20106945]; isobutanol [PMID 29432896]; ivermectin [PMID 32959892]; methyl methanesulfonate [PMID 23649840]; sunitinib [PMID 31533062]; temozolomide [PMID 31758290]; tetrahydropalmatine [PMID 20109541]; valproic acid [PMID 29154799, 29501571].